Ortholog: lysine-specific demethylase 6B
KEGG ortholog K11448
Symbol: KDM6B, JMJD3
EC: 1.14.11.68

Diseases:
  Neurodevelopmental disorder with histone modification defect (H02803)

Functional classification:
  KEGG Orthology (KO) > Brite Hierarchies > Protein families: genetic information processing > Chromosome and associated proteins
  Enzymes > 1. Oxidoreductases > 1.14  Acting on paired donors, with incorporation or reduction of molecular oxygen > 1.14.11  With 2-oxoglutarate as one donor, and incorporation of one atom of oxygen into each donor > 1.14.11.68  [histone H3]-trimethyl-L-lysine27 demethylase
  Chromosome and associated proteins > Eukaryotic type > Histone modification proteins > Histone demethylases

Genes in model organisms:
  Homo sapiens (human): KDM6B
  Mus musculus (house mouse): Kdm6b
  Rattus norvegicus (rat): Kdm6b
  Danio rerio (zebrafish): kdm6ba, kdm6bb

Cross-references:
  GO: 0071558

References:
  Agger K et al. UTX and JMJD3 are histone H3K27 demethylases involved in HOX gene regulation and development. Nature 449:731-4 (2007) doi:10.1038/nature06145
  De Santa F et al. The histone H3 lysine-27 demethylase Jmjd3 links inflammation to inhibition of polycomb-mediated gene silencing. Cell 130:1083-94 (2007) doi:10.1016/j.cell.2007.08.019
